Reaction class: C1y-C8x:O1a-*:C1y+C2x-C8y+C8x; C1y-C8y:*-*:C1y+C2x+O2a-C8x+C8x+O2a
KEGG reaction class RC03232 (atom-type changes at the reaction centre, the different atoms and the matched atoms)

Substrate-product pairs
- Chorismate / 3-[(1-Carboxyvinyl)oxy]benzoate

Reactions
- Chorismate <=> 3-[(1-Carboxyvinyl)oxy]benzoate + H2O (R10666)

Pathways
- Ubiquinone and other terpenoid-quinone biosynthesis (rn00130)
- Metabolic pathways (rn01100)
- Biosynthesis of secondary metabolites (rn01110)
- Biosynthesis of cofactors (rn01240)

Orthologs
- chorismate dehydratase [EC:4.2.1.151] (K11782)
